Kinetic measurements of one enzymatic reaction
Mus musculus: meprin A (EC 3.4.24.18).
  - forward direction; rate law Competitive inhibition; pH 8.7; Ki(Substance P) 0.00024 M, Km(Phe5(4-nitro)bradykinin) 0.00029 M, concentration(Phe5(4-nitro)bradykinin) 0.0001 M
  - forward direction; rate law Competitive inhibition; pH 8.7; concentration(Phe5(4-nitro)bradykinin) 0.0001 M, Km(Phe5(4-nitro)bradykinin) 0.00029 M, Ki(Vasopressin) 0.0007 M
  - forward direction; rate law Competitive inhibition; pH 8.7; Ki(Kemptide) 0.014 M, Km(Phe5(4-nitro)bradykinin) 0.00029 M, concentration(Phe5(4-nitro)bradykinin) 0.0001 M
  - forward direction; rate law Competitive inhibition; pH 8.7; Ki(Leu-enkephalin) 0.0022 M, Km(Phe5(4-nitro)bradykinin) 0.00029 M, concentration(Phe5(4-nitro)bradykinin) 0.0001 M
  - forward direction; rate law Competitive inhibition; pH 8.7; Km(Phe5(4-nitro)bradykinin) 0.00029 M, Ki(Adrenocorticotropic hormone fragment 34-39) 0.0015 M, concentration(Phe5(4-nitro)bradykinin) 0.0001 M
  - forward direction; rate law Inhibition; pH 8.7; Ki(Arg-Pro-Pro-Gly-Npa-Glu-Pro-Phe-Arg) 0.000339 M, concentration(unknown compound) 1.6e-08 M
Mus musculus: meprin A (EC 3.4.24.18), Mep1a (P28825). Source: Mapping the active site of meprin-A with peptide substrates and inhibitors (PMID 1883833).
  - forward direction; tissue proximal tubule; inhibited by Renin inhibitor; rate law Competitive inhibition; pH 8.7; Ki(Renin inhibitor) 0.00014 M, Km(Phe5(4-nitro)bradykinin) 0.00029 M, concentration(Phe5(4-nitro)bradykinin) 0.0001 M
  - forward direction; tissue proximal tubule; inhibited by Adrenocorticotropic hormone fragment 5-10; rate law Competitive inhibition; pH 8.7; Ki(Adrenocorticotropic hormone fragment 5-10) 0.0036 M, Km(Phe5(4-nitro)bradykinin) 0.00029 M, concentration(Phe5(4-nitro)bradykinin) 0.0001 M
  - forward direction; tissue proximal tubule; inhibited by Methionine hydroxamate; IC50(Methionine hydroxamate) 0.00039 M
  - forward direction; tissue proximal tubule; inhibited by Acetyl-Arg-Pro-Gly-Tyr; IC50(Acetyl-Arg-Pro-Gly-Tyr) 1.56e-05 M

Reaction: H2O + Phe5(4-nitro)bradykinin <-> Ser-Pro-Phe-Arg + Arg-Pro-Pro-Gly-Phe(NO2) (SABIO-RK)
MetaNetX Reaction: MNXR172333